Automatic matches of the figure's words to Homo sapiens gene names (unchecked): JUNB, SMAD2, JUN, SMAD5, FOSL2, SMAD3, JUND, SMAD1, MAPK11, SMAD6, SMAD7, FOS, SMAD4, SMAD9, MAPK14, FOSL1, FOSB, MAPK13, MAPK12

Caption: An offshoot of a signalling pathway resulting in the activation of an alternate M1 or M2 response is an important constructive feature of the intracellular pathways of macrophage reprogramming. The figure shows the offshoot of the TGF-β-dependent pathway of macrophage reprogramming. The signalling pathways transmitting the signal from TGF-β (RF-M2) and reprogramming macrophages to the anti-inflammatory M2 phenotype via SMAD2/3/4 possess the intracellular offshoot, which, in case of its activation, can upregulate the production of the proinflammatory M1 cytokines. Due to the offshoots of the intracellular signal pathways resulting in the production of alternate pro- and anti-inflammatory cytokines, macrophages can prevent an excessive inflammation and tissue damage during the reprogramming of macrophages to the M1 phenotype (e.g., when there is a need to eliminate a virus or bacterium) or a critical decrease in proinflammatory activity of macrophages and, therefore, their bactericidal function and the capacity to develop the autoimmune processes during the M2 phenotype reprogramming (e.g., when there is a need to kill extracellular parasites). SMAD2/3/4, p38, and AP-1: transcription factors.
Paper: Current Concept and Update of the Macrophage Plasticity Concept: Intracellular Mechanisms of Reprogramming and M3 Macrophage “Switch” Phenotype. Igor Malyshev, et al. Biomed Res Int. 2015;2015:341308. PMC4561113, F11
Pathway figure: An offshoot of a signalling pathway resulting in the activation of an alternate M1 or M2 response is an important constructive feature of the intracellular pathways of macrophage reprogramming
